Rabeprazole Metabolism Pathway (SMP0000616, PW000592)

Organism: Homo sapiens
Category: Drug Metabolism

Steps
1. Hydrogen + Rabeprazole => Active Metabolite of Rabeprazole; in Cytoplasm

Regulation
Inhibition (-): H(+)/K(+) ATPase subunit (ATP4B, ATP4A) [Cell Membrane]; Active Metabolite of Rabeprazole [Cytoplasm]; Rabeprazole inhibition of Gastric H(+)/K(+) ATPase

Linked pathways
Rabeprazole inhibition of Gastric H(+)/K(+) ATPase

Proteins
Potassium-transporting ATPase alpha chain 1 (ATP4A, P20648); Potassium-transporting ATPase subunit beta (ATP4B, P51164)

Metabolites
Active Metabolite of Rabeprazole; Hydrogen; Rabeprazole

Summary
Rabeprazole is a drug that belongs to the anti secretory drug class. It is used as an anti-ulcer medication, and helps relieve gastric acid reflux, gastric irritation and gastric pain. It inhibits the proton pump action of ATPase, which blocks the final step of gastric acid secretion. The pathway begins in the parietal cell in the stomach, where rabeprazole and a hydrogen ion use the active metabolite in rabeprazole —rabeprazole thioether — to inhibit potassium-transporting ATPase at the secretory surface of the gastric parietal cell. Now in the gastric endothelial cell, these secretory surfaces are inhibited by rabeprazole and by G-Protein signalling cascade through somatostatin receptor type 4, which is activated by somatostatin. At the same time, potassium-transporting ATPase is activated by the G-protein signalling cascade, through histamine H2 receptor, gastrin/cholecystokinin type B receptor, and muscarinic acetylcholine receptor M3 which are activated by histamine, gastrin and acetylcholine, respectively. The potassium transporting ATPase also converts water and ATP to a phosphate molecule and ADP. Alongside the transporters, potassium is brought into the cell. Carbonic anhydrase 1 uses water and carbon dioxide to create hydrogen carbonate and a hydrogen ion, which are both transported out of the endothelial cell, into the gastric lumen. A chloride ion is transported into the gastric endothelial cell through a chloride anion exchanger and is transported out of the cell through a chloride intracellular channel protein 2, back into the gastric lumen.

References
PMID 10963283, PMID 1656976, PMID 15057823, PMID 15489334, PMID 2160952, PMID 2176086